Pathway: D-alanine biosynthesis
Organism: Sulfurovum sp. (strain NBC37-1)

Class: Amino-acid biosynthesis

Sub-pathway: D-alanine from L-alanine
Step 1 of 1: Alanine racemase, gene alr (SUN_2123), UniProt A6QC54, EC 5.1.1.1
  L-alanine = D-alanine [RHEA:20249]
  Cofactors: pyridoxal 5'-phosphate
  Function: Catalyzes the interconversion of L-alanine and D-alanine. May also act on other amino acids.
  Evidence for the pathway: by sequence model
